Protein-Cysteine-Hemithioacetal (cpd36079) in ModelSEED biochemistry

formula C6H10NO3R2S, charge 1; SMILES *[NH2+][C@@H](CSC(=O)C(C)O)C(*)=O

Synonyms: S-(1-hydroxy-2-oxopropyl)-L-cysteine residue; an S-(1-hydroxy-2-oxopropyl)-[protein]-L-cysteine

MetaCyc Protein-Cysteine-Hemithioacetal; ChEBI 131710

Formed in:
- 2-Oxopropanal + PROT-CYS <=> Protein-Cysteine-Hemithioacetal (rxn45118)
Consumed in:
- H2O + Protein-Cysteine-Hemithioacetal <=> H+ + D-Lactate + PROT-CYS (rxn44058)